References for The Valinomycin Carrier (Valinomycin) Family (TC 2.B.1)

Andersson, M.A., R. Mikkola, R.M. Kroppenstedt, F.A. Rainey, J. Peltola, J. Helin, K. Sivonen and M.S. Salkinoja-Salonen (1998). The mitochondrial toxin produced by Streptomyces griseus strains isolated from an indoor environment is valinomycin. Appl. Environ. Microbiol. 64: 4767-4773.
Berezin, S.K. (2015). Valinomycin as a Classical Anionophore: Mechanism and Ion Selectivity. J. Membr. Biol. 248: 713-726.
Dias, S.A.D.N., S. Divyasorubini, K.T.J. Gamage, R.M. Dalath, M.S.S. Weerasinghe, and G.N. Silva. (2023). Na/K carrier ionophore antibiotics valinomycin and monensin enhance the antibacterial activity of fluoride. J Antibiot (Tokyo) 76: 425-429.
Riddell, F.G. and Z. Zhou. (1994). Mn2+ as a contrast reagent for NMR studies of 35Cl- and 81Br- transport through model biological membranes. J Inorg Biochem 55: 279-293.
Sessa, L., S. Concilio, F. Marrafino, A. Sarkar, R. Diana, and S. Piotto. (2023). Theoretical investigation of hydroxylated analogues of valinomycin as potassium transporter. Comput Biol Chem 106: 107936. [Epub: Ahead of Print]
Teplova, V.V., R. Mikkola, A.A. Tonshin, N.E. Saris, and M.S. Salkinoja-Salonen. (2006). The higher toxicity of cereulide relative to valinomycin is due to its higher affinity for potassium at physiological plasma concentration. Toxicol Appl Pharmacol 210: 39-46.
Zubay G. (1993). Biochemistry, Wm. C. Brown Pub., third edition, 954-955.